molybdopterin molybdenumtransferase (Molybdopterin molybdenumtransferase, moeA, UniProt P12281)

Organism: Escherichia coli K-12
EC: 2.10.1.1
Copies in the complex: 2

Function:
Involved in Mo-molybdopterin cofactor biosynthetic process. Catalyzes the insertion of molybdate into adenylated molybdopterin with the concomitant release of AMP.

Reactions catalysed:
Adenylyl-molybdopterin + Hydrogen Ion + Molybdate => Adenosine monophosphate + Water + molybdenum cofactor